ModelSEED biochemistry: EC 1.2.7

43 reactions.

rxn13974 | pyruvate:ferredoxin 2-oxidoreductase (CoA-acetylating) | CO2 + Acetyl-CoA + H+ + 2 Reducedferredoxin <=> CoA + Pyruvate + 2 Oxidizedferredoxin | EC 1.2.7.-, 1.2.7.1; KEGG R01196; also called pyruvate synthase; not balanced as written (CI:2)
rxn35453 | pyruvate synthase | CoA + Pyruvate + 2 Oxidizedferredoxin <=> CO2 + Acetyl-CoA + H+ + 2 Reducedferredoxin | EC 1.2.7.-, 1.2.7.1; KEGG R01196; also called pyruvate:ferredoxin 2-oxidoreductase (CoA-acetylating); not balanced as written (CI:-2); obsolete duplicate of rxn13974
rxn05938 | pyruvate ferredoxin oxidoreductase | CO2 + Acetyl-CoA + H+ + Reducedferredoxin <=> CoA + Pyruvate + Oxidizedferredoxin | EC 1.2.7.1; also called pyruvate synthase
rxn05940 | 2-oxobutanoate:ferredoxin 2-oxidoreductase (CoA-propionylating) | CoA + 2-Oxobutyrate + Oxidizedferredoxin <=> CO2 + H+ + Propionyl-CoA + Reducedferredoxin | EC 1.2.7.1, 1.2.7.2
rxn10951 | PDH2 | CoA + Pyruvate + FMN + H+ <=> CO2 + Acetyl-CoA + FMNH2 | EC 1.2.7.1; also called pyruvatedehydrogenase-FMNdependent
rxn14178 | 2-oxobutanoate:ferredoxin 2-oxidoreductase (CoA-propanoylating) | CoA + 2-Oxobutyrate + 2 Oxidizedferredoxin <=> CO2 + H+ + Propionyl-CoA + 2 Reducedferredoxin | EC 1.2.7.1, 1.2.7.2; KEGG R01199; not balanced as written (CI:-2)
rxn20639 | pyruvate:flavodoxin oxidoreductase | CoA + Pyruvate + Oxidized-flavodoxins <=> CO2 + Acetyl-CoA + H+ + Reduced-flavodoxins | EC 1.2.7.1, 1.2.99.-; MetaCyc PYFLAVOXRE-RXN; not balanced as written (CI:2)
rxn20651 | pyruvate oxidoreductase | CoA + Pyruvate + Oxidized-ferredoxins <=> CO2 + Acetyl-CoA + H+ + Reduced-ferredoxins | EC 1.2.7.1; MetaCyc PYRUFLAVREDUCT-RXN; also called pyruvate synthase; pyruvate synthetase; pyruvate:ferredoxin 2-oxidoreductase (CoA-acetylating); pyruvate:ferredoxin oxidoreductase; not balanced as written (CI:1)
rxn34265 | pyruvate synthase | CoA + Pyruvate + Oxidizedferredoxin <=> CO2 + Acetyl-CoA + H+ + Reducedferredoxin | EC 1.2.7.1; also called pyruvate ferredoxin oxidoreductase; obsolete duplicate of rxn05938
rxn17398 | 2-oxobutyrate synthase | CoA + 2-Oxobutyrate + Oxidized-ferredoxins <=> CO2 + H+ + Propionyl-CoA + Reduced-ferredoxins | EC 1.2.7.2; MetaCyc 2-OXOBUTYRATE-SYNTHASE-RXN; also called 2-ketobutyrate synthase; 2-oxobutanoate:ferredoxin 2-oxidoreductase (CoA-propanoylating); 2-oxobutanoate:ferredoxin 2-oxidoreductase (CoA-propionylating); 2-oxobutyrate-ferredoxin oxidoreductase; not balanced as written (CI:1)
rxn05939 | 2-oxoglutarate synthase (rev) | CO2 + H+ + Succinyl-CoA + Reducedferredoxin <=> CoA + 2-Oxoglutarate + Oxidizedferredoxin | EC 1.2.7.3; BiGG OOR, OOR2r; also called 2-oxoglutarate synthase; ferredoxinoxidoreductase
rxn14048 | 2-oxoglutarate:ferredoxin oxidoreductase (decarboxylating) | CO2 + H+ + Succinyl-CoA + 2 Reducedferredoxin <=> CoA + 2-Oxoglutarate + 2 Oxidizedferredoxin | EC 1.2.7.3; KEGG R01197; not balanced as written (CI:2)
rxn17399 | 2-oxoglutarate ferredoxin oxidoreductase | CoA + 2-Oxoglutarate + 2 Oxidized-ferredoxins <=> CO2 + H+ + Succinyl-CoA + 2 Reduced-ferredoxins | EC 1.2.7.3; MetaCyc 2-OXOGLUTARATE-SYNTHASE-RXN; also called 2-ketoglutarate ferredoxin oxidoreductase; 2-oxoglutarate synthase; 2-oxoglutarate:ferredoxin 2-oxidoreductase (CoA-succinylating); 2-oxoglutarate:ferredoxin oxidoreductase
rxn31312 | 2-oxoglutarate synthase | CO2 + H+ + Succinyl-CoA + Reducedferredoxin <=> CoA + 2-Oxoglutarate + Oxidizedferredoxin | EC 1.2.7.3; BiGG OOR, OOR2r; also called 2-oxoglutarate synthase (rev); ferredoxinoxidoreductase; obsolete duplicate of rxn05939
rxn07189 | carbon-monoxide,water:ferredoxin oxidoreductase | H2O + CO + Oxidizedferredoxin <=> CO2 + 3 H+ + Reducedferredoxin | EC 1.2.7.4; KEGG R07157
rxn15962 | carbon monoxide dehydrogenase/acetyl-CoA synthase (CODH/ACS) | Acetyl-CoA + H+ + H4MPT <=> CoA + CO + 5-Methyl-H4MPT | EC 1.2.7.4, 1.2.99.2, 2.1.1.-, 2.3.1.-, 2.3.1.169; KEGG R09096; also called acetyl-CoA decarbonylase / synthase (ACDS)
rxn16153 | carbon monoxide dehydrogenase/acetyl-CoA synthase (CODH/ACS) | CO2 + 3 H+ + 2 e- <=> H2O + CO | EC 1.2.7.4, 1.2.99.2; KEGG R09294; not balanced as written (MI:R:-2|CI:-2)
rxn16164 | R09317 | CoA + CO2 + H+ + 2 e- + Methylcorrinoid <=> H2O + Acetyl-CoA + Corrinoid | EC 1.2.7.4, 1.2.99.2, 2.3.1.169; KEGG R09317; not balanced as written (MI:R:-2|CI:-2)
rxn17208 | carbon-monoxide dehydrogenase (ferredoxin) | H2O + CO + Oxidized-ferredoxins <=> CO2 + 3 H+ + Reduced-ferredoxins | EC 1.2.7.4; MetaCyc 1.2.7.4-RXN; also called carbon-monoxide,water:ferredoxin oxidoreductase; not balanced as written (CI:1)
rxn33372 | carbon-monoxide,water:ferredoxin oxidoreductase | CO2 + 3 H+ + Reducedferredoxin <=> H2O + CO + Oxidizedferredoxin | EC 1.2.7.4; KEGG R07157; obsolete duplicate of rxn07189, rxn33376, rxn33380
rxn33376 | carbon-monoxide,water:ferredoxin oxidoreductase | CO2 + 3 H+ + Reducedferredoxin <=> H2O + CO + Oxidizedferredoxin | EC 1.2.7.4; KEGG R07157; obsolete duplicate of rxn07189, rxn33372, rxn33380
rxn33380 | carbon-monoxide,water:ferredoxin oxidoreductase | CO2 + 3 H+ + Reducedferredoxin <=> H2O + CO + Oxidizedferredoxin | EC 1.2.7.4; KEGG R07157; obsolete duplicate of rxn07189, rxn33372, rxn33376
rxn40505 | unnamed reaction | H2O + CO + 2 Oxidized-ferredoxins <=> CO2 + 3 H+ + 2 Reduced-ferredoxins | EC 1.2.7.4; MetaCyc 1.2.7.4-RXN
rxn07190 | aldehyde:ferredoxin oxidoreductase | H2O + RCHO + 2 Oxidizedferredoxin <=> 2 H+ + 2 Reducedferredoxin + Acid | EC 1.2.7.5; KEGG R07158; not balanced as written (CPDFORMERROR)
rxn07191 | D-glyceraldehyde-3-phosphate:ferredoxin oxidoreductase | H2O + Glyceraldehyde3-phosphate + Oxidizedferredoxin <=> 3 H+ + 3-Phosphoglycerate + Reducedferredoxin | EC 1.2.7.5, 1.2.7.6; KEGG R07159
rxn14108 | glyceraldehyde ferredoxin oxidoreductase | H2O + D-Glyceraldehyde + Oxidizedferredoxin <=> 3 H+ + Glycerate + Reducedferredoxin | EC 1.2.7.5; KEGG R08571
rxn17209 | AOR | H2O + Aldehydes + 2 Oxidized-ferredoxins <=> 2 H+ + Carboxylates + 2 Reduced-ferredoxins | EC 1.2.7.5; MetaCyc 1.2.7.5-RXN; also called aldehyde ferredoxin oxidoreductase; aldehyde:ferredoxin oxidoreductase
rxn17210 | AOR | H2O + Aldehydes + 2 Oxidized-ferredoxins <=> 2 H+ + Carboxylates + 2 Reduced-ferredoxins | EC 1.2.7.5; MetaCyc 1.2.7.5-RXN; also called aldehyde ferredoxin oxidoreductase; aldehyde:ferredoxin oxidoreductase; obsolete duplicate of rxn17209
rxn17211 | glyceraldehyde-3-phosphate dehydrogenase (ferredoxin) | H2O + Glyceraldehyde3-phosphate + 2 Oxidized-ferredoxins <=> 3 H+ + 3-Phosphoglycerate + 2 Reduced-ferredoxins | EC 1.2.7.6; MetaCyc 1.2.7.6-RXN; also called D-glyceraldehyde-3-phosphate:ferredoxin oxidoreductase; GAPOR; glyceraldehyde-3-phosphate Fd oxidoreductase; glyceraldehyde-3-phosphate ferredoxin reductase
rxn13962 | 3-methyl-2-oxobutanoate:ferredoxin oxidoreductase (decarboxylating;CoA-2-methylpropanoylating) | CoA + 3-Methyl-2-oxobutanoate + 2 Oxidizedferredoxin <=> CO2 + H+ + Isobutyryl-CoA + 2 Reducedferredoxin | EC 1.2.7.7; KEGG R07160; also called 3-methyl-2-oxobutanoate:ferredoxin oxidoreductase(decarboxylating; CoA-2-methylpropanoylating); not balanced as written (CI:-2)
rxn14109 | (S)-3-methyl-2-oxopentanoate:ferredoxin oxidoreductase (decarboxylating; CoA-2-methylbutanoylating) | CoA + 3MOP + 2 Oxidizedferredoxin <=> CO2 + H+ + 2-Methylbutyryl-CoA + 2 Reducedferredoxin | EC 1.2.7.7; KEGG R08567; also called (S)-3-methyl-2-oxopentanoate:ferredoxin oxidoreductase (decarboxylating; CoA-2-methylbutanoylating); (S)-3-methyl-2-oxopentanoate:ferredoxin oxidoreductase(decarboxylating; not balanced as written (CI:-2)
rxn14152 | 4-methyl-2-oxopentanoate:ferredoxin oxidoreductase (decarboxylating; CoA-3-methylbutanoylating) | CoA + 4MOP + 2 Oxidizedferredoxin <=> CO2 + H+ + Isovaleryl-CoA + 2 Reducedferredoxin | EC 1.2.7.7; KEGG R08566; also called 4-methyl-2-oxopentanoate:ferredoxin oxidoreductase (decarboxylating; CoA-3-methylbutanoylating); not balanced as written (CI:-2)
rxn17212 | branched-chain ketoacid ferredoxin reductase | CoA + 3-Methyl-2-oxobutanoate + Oxidized-ferredoxins <=> CO2 + H+ + Isobutyryl-CoA + Reduced-ferredoxins | EC 1.2.7.7; MetaCyc 1.2.7.7-RXN; also called 2-ketoisovalerate ferredoxin reductase; 2-oxoisovalerate ferredoxin reductase; 3-methyl-2-oxobutanoate dehydrogenase (ferredoxin); 3-methyl-2-oxobutanoate synthase (ferredoxin); not balanced as written (CI:1)
rxn41888 | unnamed reaction | CoA + 4MOP + 2 Oxidized-ferredoxins <=> CO2 + H+ + Isovaleryl-CoA + 2 Reduced-ferredoxins | EC 1.2.7.7; MetaCyc RXN-19534
rxn07193 | 3-(indol-3-yl)pyruvate:ferredoxin oxidoreductase (decarboxylating,CoA-indole-acetylating) | CoA + Indolepyruvate + Oxidizedferredoxin <=> CO2 + H+ + S-2-(Indol-3-yl)acetyl-CoA + Reducedferredoxin | EC 1.2.7.8; KEGG R07161; also called (decarboxylating,CoA-indole-acetylating); 3-(indol-3-yl)pyruvate:ferredoxin oxidoreductase
rxn17213 | indolepyruvate ferredoxin oxidoreductase | CoA + Indolepyruvate + Oxidized-ferredoxins <=> CO2 + H+ + S-2-(Indol-3-yl)acetyl-CoA + Reduced-ferredoxins | EC 1.2.7.8; MetaCyc 1.2.7.8-RXN; also called 3-(indol-3-yl)pyruvate synthase (ferredoxin); 3-(indol-3-yl)pyruvate:ferredoxin oxidoreductase (decarboxylating, CoA-indole-acetylating); IOR; not balanced as written (CI:1)
rxn40774 | unnamed reaction | CoA + Indolepyruvate + 2 Oxidized-ferredoxins <=> CO2 + H+ + S-2-(Indol-3-yl)acetyl-CoA + 2 Reduced-ferredoxins | EC 1.2.7.8; MetaCyc 1.2.7.8-RXN
rxn16328 | oxalate:ferredoxin oxidoreductase | Oxalate + 2 Oxidizedferredoxin <=> 2 CO2 + 2 Reducedferredoxin | EC 1.2.7.10; KEGG R09486; not balanced as written (CI:-2)
rxn22375 | oxalate oxidoreductase | Oxalate + Oxidized-ferredoxins <=> 2 CO2 + Reduced-ferredoxins | EC 1.2.7.10; MetaCyc RXN-12077; also called oxalate:ferredoxin oxidoreductase; not balanced as written (CI:1)
rxn45616 | unnamed reaction | Oxalate + 2 Oxidized-ferredoxins <=> 2 CO2 + 2 Reduced-ferredoxins | EC 1.2.7.10; MetaCyc RXN-12077
rxn40295 | 2-oxocarboxylate:ferredoxin 2-oxidoreductase (decarboxylating, CoA-acylating) | CoA + 2 Oxidizedferredoxin + 2-Oxo acid <=> CO2 + H+ + Acyl-CoA + 2 Reducedferredoxin | EC 1.2.7.11; KEGG R10516; not balanced as written (CI:-2)
rxn47013 | unnamed reaction | CoA + 2-Oxo-carboxylates + 2 Oxidized-ferredoxins <=> CO2 + H+ + ACYL-COA + 2 Reduced-ferredoxins | EC 1.2.7.11; MetaCyc RXN-14474
rxn46184 | unnamed reaction | H2O + Formyl-methanofurans + 2 Oxidized-ferredoxins <=> CO2 + H+ + Methanofurans + 2 Reduced-ferredoxins | EC 1.2.7.12; MetaCyc FORMYLMETHANOFURAN-DEHYDROGENASE-RXN